Tetrachlorodibenzodioxin (part 30 of 41)
Mus musculus, Comparative Toxicogenomics Database, MeSH D013749

- [Tetrachlorodibenzodioxin co-treated with Ethinyl Estradiol] results in decreased expression of MTX1 mRNA (PMID 17942748)
- [Tetrachlorodibenzodioxin co-treated with Ethinyl Estradiol] results in increased expression of MTX2 mRNA (PMID 17942748)
- [Tetrachlorodibenzodioxin co-treated with Ethinyl Estradiol] results in decreased expression of MUP1 mRNA (PMID 17942748)
- [Tetrachlorodibenzodioxin co-treated with Ethinyl Estradiol] results in decreased expression of MUP3 mRNA (PMID 17942748)
- [Tetrachlorodibenzodioxin co-treated with Ethinyl Estradiol] results in increased expression of MUS81 mRNA (PMID 17942748)
- [Tetrachlorodibenzodioxin co-treated with Ethinyl Estradiol] results in increased expression of MUTYH mRNA (PMID 17942748)
- [Tetrachlorodibenzodioxin co-treated with 2,4,5,2',4',5'-hexachlorobiphenyl co-treated with Diethylhexyl Phthalate co-treated with bisphenol A] results in decreased expression of MVD mRNA (PMID 28433925)
- [Tetrachlorodibenzodioxin co-treated with 2,4,5,2',4',5'-hexachlorobiphenyl co-treated with Diethylhexyl Phthalate co-treated with bisphenol A] results in decreased expression of MVK mRNA (PMID 28433925)
- [Tetrachlorodibenzodioxin co-treated with Ethinyl Estradiol] results in increased expression of MVP mRNA (PMID 17942748)
- [Tetrachlorodibenzodioxin co-treated with Ethinyl Estradiol] results in increased expression of MXI1 mRNA (PMID 17942748)
- [Tetrachlorodibenzodioxin co-treated with Ethinyl Estradiol] results in increased expression of MYB mRNA (PMID 17942748)
- [Tetrachlorodibenzodioxin co-treated with Ethinyl Estradiol] results in increased expression of MYBL2 mRNA (PMID 17942748)
- [Tetrachlorodibenzodioxin co-treated with Ethinyl Estradiol] results in increased expression of MYBPC2 mRNA (PMID 17942748)
- [Tetrachlorodibenzodioxin co-treated with Ethinyl Estradiol] results in increased expression of MYBPH mRNA (PMID 17942748)
- 2,4,5,2',4',5'-hexachlorobiphenyl promotes the reaction [Tetrachlorodibenzodioxin results in increased expression of MYC mRNA] (PMID 21851831)
- MYC protein affects the reaction [Tetrachlorodibenzodioxin results in decreased uptake of Glucose] (PMID 11990355)
- NFE2L2 gene mutant form inhibits the reaction [Tetrachlorodibenzodioxin results in increased expression of MYC mRNA] (PMID 21846477)
- [Tetrachlorodibenzodioxin co-treated with Ethinyl Estradiol] results in increased expression of MYC mRNA (PMID 17942748)
- Tetrachlorodibenzodioxin promotes the reaction [2,4,5,2',4',5'-hexachlorobiphenyl results in increased expression of MYC mRNA] (PMID 21851831)
- [TIPARP gene mutant form results in increased susceptibility to Tetrachlorodibenzodioxin] which results in increased expression of MYC mRNA (PMID 25975270)
- [Tetrachlorodibenzodioxin co-treated with Ethinyl Estradiol] results in increased expression of MYCBP mRNA (PMID 17942748)
- [Tetrachlorodibenzodioxin co-treated with Ethinyl Estradiol] results in increased expression of MYCBPAP mRNA (PMID 17942748)
- [TIPARP gene mutant form results in increased susceptibility to Tetrachlorodibenzodioxin] which results in decreased expression of MYCT1 mRNA (PMID 25975270)
- [TIPARP gene mutant form results in increased susceptibility to Tetrachlorodibenzodioxin] which results in decreased expression of MYD88 mRNA (PMID 25975270)
- [Tetrachlorodibenzodioxin co-treated with Ethinyl Estradiol] results in increased expression of MYH6 mRNA (PMID 17942748)
- [Tetrachlorodibenzodioxin co-treated with Ethinyl Estradiol] results in increased expression of MYH7 mRNA (PMID 17942748)
- [Tetrachlorodibenzodioxin co-treated with Ethinyl Estradiol] results in increased expression of MYL1 mRNA (PMID 17942748)
- [Tetrachlorodibenzodioxin co-treated with Ethinyl Estradiol] results in increased expression of MYL10 mRNA (PMID 17942748)
- [Tetrachlorodibenzodioxin co-treated with Ethinyl Estradiol] results in increased expression of MYL2 mRNA (PMID 17942748)
- [Tetrachlorodibenzodioxin co-treated with Ethinyl Estradiol] results in increased expression of MYL4 mRNA (PMID 17942748)
- [Tetrachlorodibenzodioxin co-treated with Ethinyl Estradiol] results in increased expression of MYL7 mRNA (PMID 17942748)
- [TIPARP gene mutant form results in increased susceptibility to Tetrachlorodibenzodioxin] which results in decreased expression of MYLIP mRNA (PMID 25975270)
- [Tetrachlorodibenzodioxin co-treated with Ethinyl Estradiol] results in increased expression of MYO1B mRNA (PMID 17942748)
- [TIPARP gene mutant form results in increased susceptibility to Tetrachlorodibenzodioxin] which results in increased expression of MYO1B mRNA (PMID 25975270)
- [Tetrachlorodibenzodioxin co-treated with Ethinyl Estradiol] results in increased expression of MYO1C mRNA (PMID 17942748)
- [Tetrachlorodibenzodioxin co-treated with Ethinyl Estradiol] results in increased expression of MYOCD mRNA (PMID 17942748)
- [TIPARP gene mutant form results in increased susceptibility to Tetrachlorodibenzodioxin] which results in increased expression of MYOM1 mRNA (PMID 25975270)
- [Tetrachlorodibenzodioxin co-treated with Ethinyl Estradiol] results in increased expression of NAA10 mRNA (PMID 17942748)
- [Tetrachlorodibenzodioxin co-treated with Ethinyl Estradiol] results in increased expression of NAA15 mRNA (PMID 17942748)
- [Tetrachlorodibenzodioxin co-treated with Ethinyl Estradiol] results in increased expression of NAA16 mRNA (PMID 17942748)
- [Tetrachlorodibenzodioxin co-treated with Ethinyl Estradiol] results in increased expression of NAA35 mRNA (PMID 17942748)
- [Tetrachlorodibenzodioxin co-treated with Ethinyl Estradiol] results in increased expression of NAGK mRNA (PMID 17942748)
- [TIPARP gene mutant form results in increased susceptibility to Tetrachlorodibenzodioxin] which results in increased expression of NAGS mRNA (PMID 25975270)
- [Tetrachlorodibenzodioxin co-treated with Ethinyl Estradiol] results in increased expression of NAMPT mRNA (PMID 17942748)
- [TIPARP gene mutant form results in increased susceptibility to Tetrachlorodibenzodioxin] which results in decreased expression of NAMPT mRNA (PMID 25975270)
- [Tetrachlorodibenzodioxin co-treated with Ethinyl Estradiol] results in increased expression of NANS mRNA (PMID 17942748)
- [Tetrachlorodibenzodioxin co-treated with Ethinyl Estradiol] results in increased expression of NAP1L1 mRNA (PMID 17942748)
- [Tetrachlorodibenzodioxin co-treated with Ethinyl Estradiol] results in increased expression of NAP1L5 mRNA (PMID 17942748)
- [TIPARP gene mutant form results in increased susceptibility to Tetrachlorodibenzodioxin] which results in decreased expression of NAPB mRNA (PMID 25975270)
- [Tetrachlorodibenzodioxin co-treated with Ethinyl Estradiol] results in increased expression of NAPG mRNA (PMID 17942748)
- [Tetrachlorodibenzodioxin co-treated with Ethinyl Estradiol] results in increased expression of NAT8 mRNA (PMID 17942748)
- [Tetrachlorodibenzodioxin co-treated with Decitabine] results in increased expression of NAT8F1 mRNA (PMID 15251184)
- [Tetrachlorodibenzodioxin co-treated with Ethinyl Estradiol] results in decreased expression of NBN mRNA (PMID 17942748)
- [Tetrachlorodibenzodioxin co-treated with Ethinyl Estradiol] results in increased expression of NCALD mRNA (PMID 17942748)
- [Tetrachlorodibenzodioxin co-treated with Ethinyl Estradiol] results in increased expression of NCAPH mRNA (PMID 17942748)
- [Tetrachlorodibenzodioxin co-treated with Ethinyl Estradiol] results in increased expression of NCBP2 mRNA (PMID 17942748)
- [TIPARP gene mutant form results in increased susceptibility to Tetrachlorodibenzodioxin] which results in decreased expression of NCEH1 mRNA (PMID 25975270)
- [Tetrachlorodibenzodioxin co-treated with Ethinyl Estradiol] results in increased expression of NCF2 mRNA (PMID 17942748)
- [Tetrachlorodibenzodioxin co-treated with Ethinyl Estradiol] results in increased expression of NCF4 mRNA (PMID 17942748)
- [Tetrachlorodibenzodioxin co-treated with Ethinyl Estradiol] results in increased expression of NCKAP1L mRNA (PMID 17942748)
- [Tetrachlorodibenzodioxin co-treated with Ethinyl Estradiol] results in increased expression of NCOA4 mRNA (PMID 17942748)
- [TIPARP gene mutant form results in increased susceptibility to Tetrachlorodibenzodioxin] which results in decreased expression of NDEL1 mRNA (PMID 25975270)
- [Tetrachlorodibenzodioxin co-treated with Ethinyl Estradiol] results in increased expression of NDRG1 mRNA (PMID 17942748)
- [TIPARP gene mutant form results in increased susceptibility to Tetrachlorodibenzodioxin] which results in increased expression of NDRG1 mRNA (PMID 25975270)
- [Tetrachlorodibenzodioxin co-treated with Ethinyl Estradiol] results in decreased expression of NDRG2 mRNA (PMID 17942748)
- [TIPARP gene mutant form results in increased susceptibility to Tetrachlorodibenzodioxin] which results in increased expression of NDST1 mRNA (PMID 25975270)
- [Tetrachlorodibenzodioxin co-treated with Ethinyl Estradiol] results in increased expression of NDST2 mRNA (PMID 17942748)
- [Tetrachlorodibenzodioxin co-treated with Ethinyl Estradiol] results in increased expression of NDUFA1 mRNA (PMID 17942748)
- [Tetrachlorodibenzodioxin co-treated with Ethinyl Estradiol] results in increased expression of NDUFA10 mRNA (PMID 17942748)
- [Tetrachlorodibenzodioxin co-treated with Ethinyl Estradiol] results in increased expression of NDUFA5 mRNA (PMID 17942748)
- [Tetrachlorodibenzodioxin co-treated with Ethinyl Estradiol] results in increased expression of NDUFA8 mRNA (PMID 17942748)
- [Tetrachlorodibenzodioxin co-treated with Ethinyl Estradiol] results in increased expression of NDUFA9 mRNA (PMID 17942748)
- [Tetrachlorodibenzodioxin co-treated with Ethinyl Estradiol] results in increased expression of NDUFB2 mRNA (PMID 17942748)
- [Tetrachlorodibenzodioxin affects the methylation of NDUFB4 intron] which results in decreased expression of NDUFB4 mRNA (PMID 33017471, 33017471)
- [Tetrachlorodibenzodioxin co-treated with Ethinyl Estradiol] results in increased expression of NDUFB5 mRNA (PMID 17942748)
- [Tetrachlorodibenzodioxin co-treated with Ethinyl Estradiol] results in increased expression of NDUFB7 mRNA (PMID 17942748)
- [Tetrachlorodibenzodioxin co-treated with Ethinyl Estradiol] results in increased expression of NDUFB8 mRNA (PMID 17942748)
- [Tetrachlorodibenzodioxin co-treated with Ethinyl Estradiol] results in increased expression of NDUFB9 mRNA (PMID 17942748)
- [Tetrachlorodibenzodioxin co-treated with Ethinyl Estradiol] results in increased expression of NDUFC2 mRNA (PMID 17942748)
- [Tetrachlorodibenzodioxin co-treated with Ethinyl Estradiol] results in increased expression of NDUFS1 mRNA (PMID 17942748)
- [Tetrachlorodibenzodioxin co-treated with Ethinyl Estradiol] results in increased expression of NDUFS2 mRNA (PMID 17942748)
- [Tetrachlorodibenzodioxin co-treated with Ethinyl Estradiol] results in increased expression of NDUFS3 mRNA (PMID 17942748)
- [Tetrachlorodibenzodioxin co-treated with Ethinyl Estradiol] results in increased expression of NDUFS5 mRNA (PMID 17942748)
- [Tetrachlorodibenzodioxin co-treated with Ethinyl Estradiol] results in increased expression of NDUFS8 mRNA (PMID 17942748)
- [Tetrachlorodibenzodioxin co-treated with Ethinyl Estradiol] results in increased expression of NDUFV1 mRNA (PMID 17942748)
- [Tetrachlorodibenzodioxin co-treated with Ethinyl Estradiol] results in increased expression of NDUFV2 mRNA (PMID 17942748)
- [Tetrachlorodibenzodioxin co-treated with Ethinyl Estradiol] results in increased expression of NECAB3 mRNA (PMID 17942748)
- [Tetrachlorodibenzodioxin co-treated with Ethinyl Estradiol] results in increased expression of NEDD1 mRNA (PMID 17942748)
- [Tetrachlorodibenzodioxin affects the methylation of NEDD4L intron] which results in decreased expression of NEDD4L mRNA (PMID 33017471, 33017471)
- [Tetrachlorodibenzodioxin co-treated with Ethinyl Estradiol] results in increased expression of NEDD4L mRNA (PMID 17942748)
- [Tetrachlorodibenzodioxin co-treated with Ethinyl Estradiol] results in increased expression of NEDD8 mRNA (PMID 17942748)
- [Tetrachlorodibenzodioxin co-treated with Ethinyl Estradiol] results in increased expression of NEFL mRNA (PMID 17942748)
- [Tetrachlorodibenzodioxin co-treated with Ethinyl Estradiol] results in increased expression of NEIL3 mRNA (PMID 17942748)
- [TIPARP gene mutant form results in increased susceptibility to Tetrachlorodibenzodioxin] which results in increased expression of NEK2 mRNA (PMID 25975270)
- [Tetrachlorodibenzodioxin co-treated with Ethinyl Estradiol] results in increased expression of NEK4 mRNA (PMID 17942748)
- [Tetrachlorodibenzodioxin co-treated with Ethinyl Estradiol] results in increased expression of NEK6 mRNA (PMID 17942748)
- [Tetrachlorodibenzodioxin co-treated with Ethinyl Estradiol] results in increased expression of NEK8 mRNA (PMID 17942748)
- [Tetrachlorodibenzodioxin co-treated with Ethinyl Estradiol] results in increased expression of NELFA mRNA (PMID 17942748)
- [Tetrachlorodibenzodioxin co-treated with Ethinyl Estradiol] results in increased expression of NELFCD mRNA (PMID 17942748)
- [Tetrachlorodibenzodioxin co-treated with Ethinyl Estradiol] results in increased expression of NELFE mRNA (PMID 17942748)
- [Tetrachlorodibenzodioxin co-treated with Ethinyl Estradiol] results in increased expression of NES mRNA (PMID 17942748)
- [Tetrachlorodibenzodioxin co-treated with Ethinyl Estradiol] results in increased expression of NEU1 mRNA (PMID 17942748)
- [Tetrachlorodibenzodioxin co-treated with Ethinyl Estradiol] results in increased expression of NEU2 mRNA (PMID 17942748)
- [TIPARP gene mutant form results in increased susceptibility to Tetrachlorodibenzodioxin] which results in increased expression of NEURL3 mRNA (PMID 25975270)
- [Tetrachlorodibenzodioxin co-treated with Ethinyl Estradiol] results in increased expression of NEUROD2 mRNA (PMID 17942748)
- [Tetrachlorodibenzodioxin co-treated with Ethinyl Estradiol] results in increased expression of NF2 mRNA (PMID 17942748)
- [Tetrachlorodibenzodioxin co-treated with Ethinyl Estradiol] results in increased expression of NFATC3 mRNA (PMID 17942748)
- [Tetrachlorodibenzodioxin co-treated with Ethinyl Estradiol] results in increased expression of NFE2L1 mRNA (PMID 17942748)
- NFE2L2 gene mutant form inhibits the reaction [Tetrachlorodibenzodioxin results in increased expression of PPARGC1A mRNA] (PMID 21846477)
- NFE2L2 gene mutant form inhibits the reaction [Tetrachlorodibenzodioxin results in increased expression of SCD1 mRNA] (PMID 21846477)
- NFE2L2 gene mutant form inhibits the reaction [Tetrachlorodibenzodioxin results in increased expression of SREBF1 mRNA] (PMID 21846477)
- NFE2L2 gene mutant form promotes the reaction [Tetrachlorodibenzodioxin results in increased expression of TNF mRNA] (PMID 21846477)
- NFE2L2 gene mutant form results in increased susceptibility to Tetrachlorodibenzodioxin (PMID 21846477)
- [NFE2L2 gene mutant form results in increased susceptibility to Tetrachlorodibenzodioxin] which results in decreased expression of PPARG mRNA (PMID 21846477)
- [NFE2L2 gene mutant form results in increased susceptibility to Tetrachlorodibenzodioxin] which results in increased expression of ODC1 mRNA (PMID 21846477)
- [NFE2L2 gene mutant form results in increased susceptibility to Tetrachlorodibenzodioxin] which results in increased expression of PRDX1 mRNA (PMID 21846477)
- [NFE2L2 gene mutant form results in increased susceptibility to Tetrachlorodibenzodioxin] which results in increased expression of PTGS2 mRNA (PMID 21846477)
- NFE2L2 protein affects the reaction [Tetrachlorodibenzodioxin results in increased expression of NQO1 mRNA] (PMID 19474220)
- NFE2L2 protein affects the reaction [Tetrachlorodibenzodioxin results in increased expression of NQO1 protein] (PMID 19474220)
- NFE2L2 protein affects the reaction [Tetrachlorodibenzodioxin results in increased expression of UGDH mRNA] (PMID 19474220)
- NFE2L2 protein affects the reaction [Tetrachlorodibenzodioxin results in increased expression of UGT1A5 mRNA] (PMID 19474220)
- NFE2L2 protein affects the reaction [Tetrachlorodibenzodioxin results in increased expression of UGT1A6 mRNA] (PMID 19474220)
- NFE2L2 protein affects the reaction [Tetrachlorodibenzodioxin results in increased expression of UGT1A9 mRNA] (PMID 19474220)
- NFE2L2 protein affects the reaction [Tetrachlorodibenzodioxin results in increased expression of UGT2B34 mRNA] (PMID 19474220)
- NFE2L2 protein affects the reaction [Tetrachlorodibenzodioxin results in increased expression of UGT2B35 mRNA] (PMID 19474220)
- NFE2L2 protein affects the reaction [Tetrachlorodibenzodioxin results in increased expression of UGT2B36 mRNA] (PMID 19474220)
- Tetrachlorodibenzodioxin affects the localization of and results in increased activity of NFE2L2 protein (PMID 19474220)
- Tetrachlorodibenzodioxin inhibits the reaction [NFE2L2 gene mutant form affects the localization of RELA protein] (PMID 21846477)
- Tetrachlorodibenzodioxin inhibits the reaction [NFE2L2 gene mutant form results in decreased activity of XDH protein] (PMID 21846477)
- Tetrachlorodibenzodioxin inhibits the reaction [NFE2L2 gene mutant form results in decreased expression of NQO1 mRNA] (PMID 21846477)
- Tetrachlorodibenzodioxin inhibits the reaction [NFE2L2 gene mutant form results in decreased expression of TXNRD1 mRNA] (PMID 21846477)
- Tetrachlorodibenzodioxin inhibits the reaction [NFE2L2 gene mutant form results in decreased expression of UGT2B35 mRNA] (PMID 21846477)
- Tetrachlorodibenzodioxin inhibits the reaction [NFE2L2 gene mutant form results in increased expression of PPARGC1A mRNA] (PMID 21846477)
- Tetrachlorodibenzodioxin promotes the reaction [NFE2L2 gene mutant form results in increased expression of TOP2A protein] (PMID 21846477)
- TIPARP gene mutant form promotes the reaction [Tetrachlorodibenzodioxin results in increased expression of NFE2L2 mRNA] (PMID 29873790)
- [TIPARP gene mutant form results in increased susceptibility to Tetrachlorodibenzodioxin] which results in increased expression of NFE2L2 mRNA (PMID 25975270)
- [Tetrachlorodibenzodioxin co-treated with Ethinyl Estradiol] results in increased expression of NFIC mRNA (PMID 17942748)
- actein inhibits the reaction [Tetrachlorodibenzodioxin results in increased expression of NFKB1 mRNA] (PMID 28836330)
- Colforsin inhibits the reaction [Tetrachlorodibenzodioxin results in increased expression of NFKB1 mRNA] (PMID 17407152)
- N-(2-(4-bromocinnamylamino)ethyl)-5-isoquinolinesulfonamide inhibits the reaction [Tetrachlorodibenzodioxin results in increased expression of NFKB1 mRNA] (PMID 17407152)
- Tacrolimus inhibits the reaction [Tetrachlorodibenzodioxin affects the localization of NFKB1 protein] (PMID 18172213, 18172886)
- Tetrachlorodibenzodioxin inhibits the reaction [[CpG ODN 1826 binds to and results in increased activity of TLR9 protein] which results in increased activity of NFKB1 protein] (PMID 21097750)
- Tetrachlorodibenzodioxin inhibits the reaction [[Lipopolysaccharides binds to and results in increased activity of TLR4 protein] which results in increased activity of NFKB1 protein] (PMID 21097750)
- Tetrachlorodibenzodioxin promotes the reaction [NFKB1 protein binds to NFKB1 protein] (PMID 10692565)
- Tetrachlorodibenzodioxin results in increased activity of [NFKB1 protein binds to NFKB1 protein] (PMID 10692565)
- Tetrachlorodibenzodioxin results in increased activity of [RELA protein co-treated with NFKB1 protein] (PMID 10692565)
- Tetrachlorodibenzodioxin promotes the reaction [[Lipopolysaccharides binds to and results in increased activity of TLR4 protein] which results in increased activity of NFKB2 protein] (PMID 21097750)
- Tacrolimus inhibits the reaction [Tetrachlorodibenzodioxin results in decreased expression of NFKBIB protein] (PMID 18172213, 18172886)
- [Tetrachlorodibenzodioxin co-treated with Ethinyl Estradiol] results in increased expression of NFKBIL1 mRNA (PMID 17942748)
- [Tetrachlorodibenzodioxin co-treated with Ethinyl Estradiol] results in increased expression of NFKBIZ mRNA (PMID 17942748)
- [Tetrachlorodibenzodioxin co-treated with Ethinyl Estradiol] results in increased expression of NFRKB mRNA (PMID 17942748)
- [Tetrachlorodibenzodioxin co-treated with Ethinyl Estradiol] results in increased expression of NFX1 mRNA (PMID 17942748)
- [TIPARP gene mutant form results in increased susceptibility to Tetrachlorodibenzodioxin] which results in decreased expression of NFXL1 mRNA (PMID 25975270)
- [Tetrachlorodibenzodioxin co-treated with Ethinyl Estradiol] results in increased expression of NFYB mRNA (PMID 17942748)
- [TIPARP gene mutant form results in increased susceptibility to Tetrachlorodibenzodioxin] which results in decreased expression of NFYB mRNA (PMID 25975270)
- [TIPARP gene mutant form results in increased susceptibility to Tetrachlorodibenzodioxin] which results in decreased expression of NGDN mRNA (PMID 25975270)
- [Tetrachlorodibenzodioxin co-treated with Ethinyl Estradiol] results in increased expression of NGF mRNA (PMID 17942748)
- [Tetrachlorodibenzodioxin co-treated with Ethinyl Estradiol] results in increased expression of NGP mRNA (PMID 17942748)
- [TIPARP gene mutant form results in increased susceptibility to Tetrachlorodibenzodioxin] which results in decreased expression of NHERF1 mRNA (PMID 25975270)
- [Tetrachlorodibenzodioxin co-treated with Ethinyl Estradiol] results in increased expression of NHSL1 mRNA (PMID 17942748)
- [TIPARP gene mutant form results in increased susceptibility to Tetrachlorodibenzodioxin] which results in increased expression of NIBAN2 mRNA (PMID 25975270)
- [Tetrachlorodibenzodioxin co-treated with Ethinyl Estradiol] results in decreased expression of NID2 mRNA (PMID 17942748)
- [Tetrachlorodibenzodioxin co-treated with Ethinyl Estradiol] results in increased expression of NIFK mRNA (PMID 17942748)
- [Tetrachlorodibenzodioxin co-treated with Ethinyl Estradiol] results in increased expression of NINJ1 mRNA (PMID 17942748)
- [TIPARP gene mutant form results in increased susceptibility to Tetrachlorodibenzodioxin] which results in decreased expression of NIP7 mRNA (PMID 25975270)
- [Tetrachlorodibenzodioxin co-treated with Ethinyl Estradiol] results in increased expression of NKIRAS1 mRNA (PMID 17942748)
- [Tetrachlorodibenzodioxin co-treated with Ethinyl Estradiol] results in increased expression of NKIRAS2 mRNA (PMID 17942748)
- [Tetrachlorodibenzodioxin co-treated with Ethinyl Estradiol] results in increased expression of NLK mRNA (PMID 17942748)
- Tetrachlorodibenzodioxin promotes the reaction [lipopolysaccharide, E coli O55-B5 results in increased expression of NLRP3 protein] (PMID 29885354)
- [Tetrachlorodibenzodioxin co-treated with Ethinyl Estradiol] results in increased expression of NLRP6 mRNA (PMID 17942748)
- Fulvestrant inhibits the reaction [Tetrachlorodibenzodioxin results in increased expression of NME1 mRNA] (PMID 16467188)
- [Tetrachlorodibenzodioxin co-treated with Ethinyl Estradiol] results in increased expression of NME1 mRNA (PMID 17942748)
- [TIPARP gene mutant form results in increased susceptibility to Tetrachlorodibenzodioxin] which results in increased expression of NME5 mRNA (PMID 25975270)
- [Tetrachlorodibenzodioxin co-treated with Ethinyl Estradiol] results in increased expression of NME6 mRNA (PMID 17942748)
- [Tetrachlorodibenzodioxin co-treated with Ethinyl Estradiol] results in increased expression of NME8 mRNA (PMID 17942748)
- SRC protein promotes the reaction [Tetrachlorodibenzodioxin results in decreased expression of NMT1 mRNA] (PMID 14708085)
- [Tetrachlorodibenzodioxin co-treated with Ethinyl Estradiol] results in increased expression of NNAT mRNA (PMID 17942748)
- [Tetrachlorodibenzodioxin co-treated with Ethinyl Estradiol] results in increased expression of NNMT mRNA (PMID 17942748)
- [TIPARP gene mutant form results in increased susceptibility to Tetrachlorodibenzodioxin] which results in decreased expression of NNMT mRNA (PMID 25975270)
- [Tetrachlorodibenzodioxin co-treated with 2,4,5,2',4',5'-hexachlorobiphenyl co-treated with Diethylhexyl Phthalate co-treated with bisphenol A] results in increased expression of NOCT mRNA (PMID 28433925)
- Tetrachlorodibenzodioxin promotes the reaction [2,4,5,2',4',5'-hexachlorobiphenyl results in increased expression of NOL3 mRNA] (PMID 21851831)
- [Tetrachlorodibenzodioxin co-treated with Ethinyl Estradiol] results in increased expression of NOL7 mRNA (PMID 17942748)
- [Tetrachlorodibenzodioxin co-treated with Ethinyl Estradiol] results in increased expression of NOL8 mRNA (PMID 17942748)
- [Tetrachlorodibenzodioxin co-treated with Ethinyl Estradiol] results in increased expression of NOLA2 mRNA (PMID 17942748)
- [Tetrachlorodibenzodioxin co-treated with Ethinyl Estradiol] results in increased expression of NOLA3 mRNA (PMID 17942748)
- [Tetrachlorodibenzodioxin co-treated with Ethinyl Estradiol] results in increased expression of NOMO1 mRNA (PMID 17942748)
- [TIPARP gene mutant form results in increased susceptibility to Tetrachlorodibenzodioxin] which results in increased expression of NOMO1 mRNA (PMID 25975270)
- [Tetrachlorodibenzodioxin co-treated with Ethinyl Estradiol] results in increased expression of NONO mRNA (PMID 17942748)
- [Tetrachlorodibenzodioxin co-treated with Lipopolysaccharides] results in decreased methylation of NOP16 gene (PMID 21212295)
- [Tetrachlorodibenzodioxin co-treated with Ethinyl Estradiol] results in increased expression of NOP53 mRNA (PMID 17942748)
- [Tetrachlorodibenzodioxin co-treated with Ethinyl Estradiol] results in increased expression of NOP56 mRNA (PMID 17942748)
- [Tetrachlorodibenzodioxin co-treated with Ethinyl Estradiol] results in increased expression of NOP58 mRNA (PMID 17942748)
- 2-methyl-2H-pyrazole-3-carboxylic acid (2-methyl-4-o-tolylazophenyl)amide inhibits the reaction [Tetrachlorodibenzodioxin results in decreased expression of NOS1 mRNA] (PMID 36782369)
- 2-methyl-2H-pyrazole-3-carboxylic acid (2-methyl-4-o-tolylazophenyl)amide inhibits the reaction [Tetrachlorodibenzodioxin results in decreased expression of NOS1 protein] (PMID 36782369)
- [Tetrachlorodibenzodioxin co-treated with Ethinyl Estradiol] results in increased expression of NOS3 mRNA (PMID 17942748)
- [TIPARP gene mutant form results in increased susceptibility to Tetrachlorodibenzodioxin] which results in decreased expression of NOSTRIN mRNA (PMID 25975270)
- [Tetrachlorodibenzodioxin co-treated with Ethinyl Estradiol] results in increased expression of NOTCH1 mRNA (PMID 17942748)
- [TIPARP gene mutant form results in increased susceptibility to Tetrachlorodibenzodioxin] which results in increased expression of NOTCH1 mRNA (PMID 25975270)
- [Tetrachlorodibenzodioxin affects the methylation of NOTCH2 promoter] which results in increased expression of NOTCH2 mRNA (PMID 33017471, 33017471)
- [Tetrachlorodibenzodioxin co-treated with Ethinyl Estradiol] results in increased expression of NOTCH3 mRNA (PMID 17942748)
- [Tetrachlorodibenzodioxin co-treated with Ethinyl Estradiol] results in increased expression of NOXO1 mRNA (PMID 17942748)
- [Tetrachlorodibenzodioxin co-treated with 2,4,5,2',4',5'-hexachlorobiphenyl co-treated with Diethylhexyl Phthalate co-treated with bisphenol A] results in increased expression of NPC1 mRNA (PMID 28433925)
- [TIPARP gene mutant form results in increased susceptibility to Tetrachlorodibenzodioxin] which results in increased expression of NPC1 mRNA (PMID 25975270)
- [Dietary Sucrose co-treated with Dietary Fats co-treated with bisphenol A co-treated with Diethylhexyl Phthalate co-treated with Tetrachlorodibenzodioxin co-treated with 2,4,5,2',4',5'-hexachlorobiphenyl] results in decreased expression of NPC1L1 mRNA (PMID 30722647)
- [Tetrachlorodibenzodioxin co-treated with Ethinyl Estradiol] results in decreased expression of NPC2 mRNA (PMID 17942748)
- [Tetrachlorodibenzodioxin co-treated with Ethinyl Estradiol] results in increased expression of NPEPL1 mRNA (PMID 17942748)
- [Tetrachlorodibenzodioxin co-treated with Ethinyl Estradiol] results in increased expression of NPEPPS mRNA (PMID 17942748)
- [Tetrachlorodibenzodioxin co-treated with Ethinyl Estradiol] results in increased expression of NPHS2 mRNA (PMID 17942748)
- [Tetrachlorodibenzodioxin co-treated with Ethinyl Estradiol] results in decreased expression of NPM1 mRNA (PMID 17942748)
- [Tetrachlorodibenzodioxin co-treated with Ethinyl Estradiol] results in increased expression of NPTN mRNA (PMID 17942748)
- [TIPARP gene mutant form results in increased susceptibility to Tetrachlorodibenzodioxin] which results in increased expression of NPTX1 mRNA (PMID 25975270)
- 2,4,5,2',4',5'-hexachlorobiphenyl promotes the reaction [Tetrachlorodibenzodioxin results in increased expression of NQO1 mRNA] (PMID 21851831)
- [Acetylcysteine co-treated with chromium trioxide] inhibits the reaction [Tetrachlorodibenzodioxin results in increased activity of NQO1 protein] (PMID 16274885)
- Acetylcysteine inhibits the reaction [Cadmium Chloride promotes the reaction [Tetrachlorodibenzodioxin results in increased activity of NQO1 protein]] (PMID 16274885)
- Acetylcysteine inhibits the reaction [sodium arsenite promotes the reaction [Tetrachlorodibenzodioxin results in increased activity of NQO1 protein]] (PMID 16274885)
- AG-879 inhibits the reaction [Tetrachlorodibenzodioxin results in increased expression of NQO1 mRNA] (PMID 11163336)
- ammonium metavanadate affects the reaction [Tetrachlorodibenzodioxin results in increased expression of NQO1 mRNA] (PMID 22611038)
